nr1h3 (ZFIN:ZDB-GENE-050410-7)
GO-CAM causal activity model. Organism: Danio rerio.

Annotated activities:
- nr1h3 has DNA-binding transcription factor activity [direct assay: PMID 18297735]
- nr1h3 acts causally upstream of or within regulation of transcription by RNA polymerase II [direct assay: PMID 18395439]
- nr1h3 acts causally upstream of or within regulation of intestinal lipid absorption [mutant phenotype: PMID 28536535]
- nr1h3 acts causally upstream of or within camera-type eye development [mutant phenotype: PMID 26427652]
- nr1h3 acts causally upstream of or within embryonic viscerocranium morphogenesis [mutant phenotype: DOI:10.4236/ojemd.2012.24012]
- nr1h3 acts causally upstream of or within lipid homeostasis [mutant phenotype: DOI:10.4236/ojemd.2012.24012]
- nr1h3 has nuclear receptor activity [direct assay: PMID 18297735, PMID 18395439]